Defective SLC40A1 causes hemochromatosis 4 (HFE4) (macrophages)

Organism: Homo sapiens
Source: Reactome R-HSA-5619049

SLC40A1 (MTP1 aka ferroportin or IREG1) is highly expressed on macrophages where it mediates iron efflux from the breakdown of haem. SLC40A1 colocalises with ceruloplasmin (CP) which stablizes SLC40A1 and is necessary for the efflux reaction to occur. Six copper ions are required by ceruloplasmin as a cofactor.
Defects in SLC40A1 can cause hemochromatosis 4 (HFE4; MIM:606069), a disorder of iron metabolism characterised by iron overload. Excess iron is deposited in a variety of organs leading to their failure, resulting in serious illnesses including cirrhosis, hepatomas, diabetes, cardiomyopathy, arthritis and hypogonadotropic hypogonadism. Severe effects of the disease don't usually appear until after decades of progressive iron overloading (De Domenico et al. 2005, 2006, 2011, Kaplan et al. 2011).
PMID: 21210258, 15956209, 16434376, 21901657

Part of: SLC transporter disorders

Steps:

Step 1. Defective SLC40A1 does not transport Fe2+ from cytosol to extracellular region
Failed reaction: it does not take place, and no products form. Normal inputs: Fe2+
Takes place in: cytosol
Defective catalyst: SLC40A1 mutants:CP:6xCu2+ [plasma membrane], lacking its normal iron ion transmembrane transporter activity
SLC40A1 (MTP1 aka ferroportin or IREG1) is highly expressed on macrophages where it mediates iron efflux from the breakdown of haem. Normally, SLC40A1 colocalises with ceruloplasmin (CP) which stablizes SLC40A1 and is necessary for the efflux reaction to occur. In addition, six copper ions are required by ceruloplasmin as a cofactor.
Defects in SLC40A1 can cause hemochromatosis 4 (HFE4; MIM:606069), a disorder of iron metabolism characterised by iron overload. Excess iron is deposited in a variety of organs leading to their failure, resulting in serious illnesses including cirrhosis, hepatomas, diabetes, cardiomyopathy, arthritis and hypogonadotropic hypogonadism. Severe effects of the disease don't usually appear until after decades of progressive iron overloading. Mutations causing HFE4 include N144H, A77D, V162del, G80V, D181V and D157G (Njajou et al. 2001, Agarwal et al. 2006, Wallace et al. 2002, Cremonesi et al. 2005, Hetet et al. 2003).
Where:
  SLC40A1 mutants:CP:6xCu2+ = complex of CP, SLC40A1 mutants, 6 Cu2+
  SLC40A1 mutants = any of SLC40A1 A77D, SLC40A1 D157G, SLC40A1 D181V, SLC40A1 G80V, SLC40A1 N144H, SLC40A1 V162del
  SLC40A1 V162del: with Deletion of residues 162 to 162
PMID: 12730114, 12091366, 16813613, 11431687, 16351644

Genes (2): CP, SLC40A1